Pathway figure: Gibberellin-related genes regulate dwarfing mechanism in wintersweet
Paper: Gibberellin-related genes regulate dwarfing mechanism in wintersweet. Ting Zhu, et al. Front Plant Sci. 2022;13:1010896. PMC9549245, F9

Caption: Model of plant height regulation in C. praecox (dw and NH). In the synthesis pathway, the red character indicates the up-regulated gene in dw. The red arrow indicates that decreased GA content promotes the up-regulation of synthetic gene expression, and the green arrow indicates that GA2ox reduces the active GA. In the signal transduction pathway, short vertical lines represent more active DELLA proteins that inhibit the elongation of C. praecox branches, while dotted arrows represent less active DELLA proteins that allow normal C. praecox growth.
